L-methionine biosynthesis via de novo pathway in Streptococcus pneumoniae (strain Taiwan19F-14)

Class: Amino-acid biosynthesis

Sub-pathway: O-acetyl-L-homoserine from L-homoserine
Step 1 of 1: Homoserine O-acetyltransferase, gene metAA (SPT_1516), UniProt C1CSJ6, EC 2.3.1.31
  L-homoserine + acetyl-CoA = O-acetyl-L-homoserine + CoA [RHEA:13701]
  Location: Cytoplasm
  Function: Transfers an acetyl group from acetyl-CoA to L-homoserine, forming acetyl-L-homoserine.
  Evidence for the pathway: by sequence model
